streptonigrin
Type: natural product

Targets:
peptidyl arginine deiminase 3 (inhibitor, inhibition; pIC50 6.4)
peptidyl arginine deiminase 4 (inhibitor, inhibition; pIC50 5.6; PMID 20740228)